Regulon: HspR regulon
Organism: Mycobacterium abscessus ATCC 19977
Source: RegPrecise 3
Regulator type: Transcription factor
Regulation mode: repressor
Size: 6 genes in 3 operons
Method: comparative genomics reconstruction; positions are relative to the first gene's start codon
Biological process: Heat shock response
Effector: Heat shock
Regulator family: MerR
Regulator locus tag: MAB_4270c
Regulog: HspR - Mycobacteriaceae

Regulated operons:
Operon hsp
  Site: TTAAGCGCACGGCACTCAA at -74 (score 4.9)
  hsp (MAB_4402): Heat shock protein Hsp20
Operon dnaK-grpE-dnaJ-hspR
  Sites: TTGAGTCACATTGACTCAA at -105 (score 5.2); TTGAGCGGATCTCACTGAA at -51 (score 5.2)
  dnaK (MAB_4273c): Chaperone protein DnaK
  grpE (MAB_4272c): Heat shock protein GrpE
  dnaJ (MAB_4271c): Chaperone protein DnaJ
  hspR (MAB_4270c): Heat shock response transcriptional regulator HspR, MerR family
Operon clpB
  Site: TTGAGCGGAACAGACTCAA at -73 (score 5.6)
  clpB (MAB_4265c): ATP-dependent chaperone ClpB
